Induction of GATA3 expression leads to Increase of Th2 cells producing IL-4
Key event relationship 2021, AOP-Wiki
Upstream event: Induction of GATA3 expression
Downstream event: Increase of Th2 cells producing IL-4

Part of:
- Binding to estrogen receptor (ER)-α in immune cells leading to exacerbation of systemic lupus erythematosus (SLE) (AOP 314)

Description:
Intrachromosomal interactions in the Th2 cytokine locus may form the basis for the coordinated transcriptional regulation of cytokine-encoding genes by the Th2 locus control region (Spilianakis and Flavell, 2004). During Th2 cell differentiation, binding patterns of PcG and TrxG proteins are dynamically changed at the Gata3 gene locus, and these epigenetic changes result in GATA3 protein upregulation, which consequently induces chromatin remodeling at the Th2 cytokine gene loci, including Il4, Il5, and Il13 (Ansel KM. 2006, Horiuchi S. 2011).

Biological plausibility:
Th2 differentiation is completely abolished both in vitro and in vivo when GATA3 is conditionally deleted in peripheral CD4 T cells. Th2 cells from both knockout animals showed reduction in IL-4 production. (Zhu J. 2004, Pai SY. 2004).
The GATA3 expression induced by TNF-α was enhanced in the presence of BPA. However, the T-bet expression did not change when tested at various culture conditions (Guo H. 2010, Uemura Y. 2008). IL-4 may serve multiple roles in the development of lupus: it may enhance autoantibody production via its direct B-cell effects (Ram RS. 2003).

Empirical evidence:
The proliferation of Stat6:ER Th2 cells was enhanced in a dose-dependent manner on days 10 and 31 after polarization by [3H]thymidine incorporation (the effective concentration of 4-HT was between 0.08 and 2 μM, and the toxic concentration was greater than 5 μM) (Kurata H. 1999, Zhu J. 2001). Purified naive T cells were activated and infected with RV-Stat6:ER. The cells were cultured and expanded under Th culture conditions in the presence or absence of 0.3 μM 4-HT (Research Biochemicals Institute) for 2 weeks starting from days 1, 7, 14, or 21 and the cells were analyzed for cytokine (IL-4) expression by flow cytometer analysis of intracellular cytokine production or cytokine ELISA (Kurata H. 1999, Zhu J. 2001). CD4 T cells from Stat6-knockout mice are not able to drive Th2 differentiation and cell expansion under null Th cell (ThN) conditions with added with IL-4 (Zhu J. 2001).
Th2 differentiation is completely abolished both in vitro and in vivo when GATA3 is conditionally deleted in peripheral CD4 T cells from GATA-3-deficient (FF and FF cre) mice (Sung-Yun. 2004, Zhu J. 2004). Antigen-specific immune response is evaluated with lymphocyte from FF and FF cre mice injected with KLH, and cytokine production was measured by sandwich ELISA (Sung-Yun. 2004).

Known modulating factors:
The Th1/Th2 shift is one of the most important immunologic changes during gestation. This is due to the progressive increase of estrogens, which reach peak level in the third trimester of pregnancy. At these high levels, estrogens suppress the Th1-mediated responses and stimulate Th2-mediated immunologic responses (Doria et al. 2006).

Quantitative understanding:
The effects of estrogen receptor signaling on T cells also appear to be dose dependent (Cunningham M. 2011). When estrogen levels are low, T cell expansion shift toward a Th1 phenotype that produces IL-12, TNF-α, and IFN-γ.

Response-response relationship:
MIE:
XXXX
KE XX:
XXXX

Time scale:
XXXX

Feedback loops:
XXXX

Taxonomic applicability:
XXXX

References:
- Spilianakis CG & Flavell RA, Long-range intrachromosomal interactions in the T helper type 2 cytokine locus. Nature Immunology. 2004; 5: 1017-1027.
- Ansel KM, Djuretic I, Tanasa B, RaoA. 2006. Regulation ofTh2 differentiation and Il4 locus accessibility. Annu. Rev. Immunol. 24:607-56.
- Horiuchi S, Onodera A, Hosokawa H, Watanabe Y, Tanaka T, et al. 2011. Genome-wide analysis reveals unique regulation of transcription of Th2-specific genes by GATA3. J. Immunol. 186:6378-89.
- Zhu J, Min B, Paul WE, et al. Conditional deletion of Gata3 shows its essential function in T(H)1-T(H)2 responses. Nat Immunol. 2004;5(11):1157-65.
- Pai SY, Truitt ML, Ho IC. GATA-3 deficiency abrogates the development and maintenance of T helper type 2 cells. Proc Natl Acad Sci U S A. 2004 Feb 17;101(7):1993-8.
- Guo H, Liu T, Ling F, et al. Bisphenol A in combination with TNF-alpha selectively induces Th2 cell-promoting dendritic cells in vitro with an estrogen-like activity. Cell Mol Immunol. 2010;7(3):227-34.
- Uemura Y, Liu TY, Narita Y, Suzuki M, Matsushita S. 17 Beta-estradiol (E2) plus tumor necrosis factor-alpha induces a distorted maturation of human monocyte derived dendritic cells and promotes their capacity to initiate T-helper 2 responses. Hum Immunol. 2008;69(3):149-57.
- Ram Raj Singh (2003). IL-4 and many roads to lupuslike autoimmunity. Clinical Immunology 108: 73-79.
- Kurata, H., Lee, H. J., O’Garra, A. and Arai, N. (1999). Ectopic expression of activated STAT6 induces the expression of Th2-specific cytokines and transcription factors in developing Th1 cells. Immunity 11: 677-688.
- Zhu, J., Guo, L., Watson, C. J., Hu-Li, J. and Paul, W. E. (2001). STAT6 is necessary and sufficient for IL-4's role in Th2 differentiation and cell expansion. The Journal of Immunology 166(12): 7276-7281.
- Sung-Yun, Morgan L. T. I-Cheng H. (2004). GATA-3 deficiency abrogates the development and maintenance of T helper type 2 cells. Proceedings of the National Academy of Sciences. 101 (7): 1993-1998.
- Zhu J, Min B, Paul WE, et al. Conditional deletion of Gata3 shows its essential function in T(H)1-T(H)2 responses. Nat Immunol. 2004;5(11):1157-65.
- Cunningham, M., Gilkeson, G., 2011. Estrogen receptors in immunity and autoimmunity. Clinical Reviews in Allergy and Immunology 40, 66-73.
- Doria, A., Iaccarino, L., Sarzi-Puttini, P., Ghirardello, A., Zampieri, S., Arienti, S., Cutolo, M. and Todesco, S. (2006). Estrogens in pregnancy and systemic lupus erythematosus. Annals of the New York Academy of Sciences 1069: 247-256.